Klrc3: innate immunity interactions
Curated in InnateDB. Organism: Mus musculus.

- Stat4 interacts with Klrc3 (transcriptional regulation; Klrc3 dna). chromatin immunoprecipitation array, CD4-positive helper T cell, PMID 19710469